Participants:
- a 1-O-(1Z-alkenyl)-sn-glycero-3-phosphoethanolamine [1-(Z)-alk-1-enyl-sn-glycero-3-phosphoethanolamine zwitterion]: CHEBI:77288; formula C7H15NO6PR, charge 0; SMILES */C=C\OC[C@@H](O)COP(=O)([O-])OCC[NH3+]
- a 1,2-diacyl-sn-glycero-3-phosphocholine [1,2-diacyl-sn-glycero-3-phosphocholine]: CHEBI:57643; formula C10H18NO8PR2, charge 0; SMILES [1*]C(=O)OC[C@H](COP(=O)([O-])OCC[N+](C)(C)C)OC([2*])=O
- a 1-O-(1Z-alkenyl)-2-acyl-sn-glycero-3-phosphoethanolamine [1-(Z)-alk-1-enyl-2-acyl-sn-glycero-3-phosphoethanolamine zwitterion]: CHEBI:77290; formula C8H14NO7PR2, charge 0; SMILES */C=C\OC[C@H](COP(=O)([O-])OCC[NH3+])OC(*)=O
- a 1-acyl-sn-glycero-3-phosphocholine [1-O-acyl-sn-glycero-3-phosphocholine]: CHEBI:58168; formula C9H19NO7PR, charge 0; SMILES [1*]C(=O)OC[C@@H](O)COP(=O)([O-])OCC[N+](C)(C)C
Reaction SMILES (left to right): */C=C\OC[C@@H](O)COP(=O)([O-])OCC[NH3+].[1*]C(=O)OC[C@]([H])(COP(=O)([O-])OCC[N+](C)(C)C)OC([2*])=O>>*/C=C\OC[C@H](COP(=O)([O-])OCC[NH3+])OC(*)=O.[1*]C(=O)OC[C@@H](O)COP(=O)([O-])OCC[N+](C)(C)C
Status: approved, chemically balanced.

These participants make up RHEA:79435: a 1-O-(1Z-alkenyl)-sn-glycero-3-phosphoethanolamine + a 1,2-diacyl-sn-glycero-3-phosphocholine = a 1-O-(1Z-alkenyl)-2-acyl-sn-glycero-3-phosphoethanolamine + a 1-acyl-sn-glycero-3-phosphocholine
General form of 1 reaction(s):
- 1-(1Z-octadecenyl)-sn-glycero-3-phosphoethanolamine + 1-octadecanoyl-2-(5Z,8Z,11Z,14Z-eicosatetraenoyl)-sn-glycero-3-phosphocholine = 1-(1Z-octadecenyl)-2-(5Z,8Z,11Z,14Z- eicosatetraenoyl)-sn-glycero-3-phosphoethanolamine + 1-octadecanoyl-sn-glycero-3-phosphocholine (RHEA:79431)
